# Deleted entry
EC 3.1.2.15
Class: Hydrolases > Acting on ester bonds > Thioester hydrolases

[Comment]
- Deleted entry: This activity is covered by EC 3.4.19.12, ubiquitinyl hydrolase 1

[Orthologs]
- ubiquitin thiolesterase (K01072)

[History]
- EC 3.1.2.15 created 1986, deleted 2014
